Organism: Shewanella putrefaciens CN-32
Source: RegPrecise 3
Regulator type: Transcription factor
Regulation mode: activator
Size: 3 genes in 1 operons
Method: comparative genomics reconstruction; positions are relative to the first gene's start codon

Regulated operons:
Operon merT-merP-merA
  Site: ACTCCGTACTATGGTACGGCAT at -61 (score 6.2)
  merT (Sputcn32_0170): Mercury uptake inner membane protein
  merP (Sputcn32_0169): Periplasmic mercury(+2) binding protein
  merA (Sputcn32_0168): Mercuric ion reductase (EC 1.16.1.1)

Regulon: MerR regulon
Biological process: Mercury resistance
Effector: Mercury ion, (Hg2+)
Regulator family: MerR
Regulator locus tag: Sputcn32_0171
Regulog: MerR - Shewanellaceae
